Protein: Lpcat2 (lysophosphatidylcholine acyltransferase 2)
Species: Mus musculus
Database: PhosphoSitePlus regulatory sites
Protein type: ACETYLTRANSFERASE; Acetyltransferase; EC 2.3.1.23; EC 2.3.1.51; EC 2.3.1.67; Membrane protein, integral
UniProt: Q8BYI6

Modified sites with a known effect (1):
- S34 phosphorylation: PMVPRQAsFFPPPVP | function: enzymatic activity, induced | note: increases biosynthesis of platelet-activating factor (PAF) | PMID 20663880; 24742674
